2,2-bis(bromomethyl)-1,3-propanediol
Gallus gallus, Comparative Toxicogenomics Database, MeSH C060080

2,2-bis(bromomethyl)-1,3-propanediol results in increased expression of mRNA:
- CYP7A1, HSD3B2, MT4, UGT1A9, VTG2 (PMID 24273086)

2,2-bis(bromomethyl)-1,3-propanediol results in decreased expression of mRNA:
- CYP3A7, GSTA, HMGCR, SLCO1A2 (PMID 24273086)
